A biosynthetic gene cluster
Organism: Streptomyces laurentii ATCC 31255  (NCBI taxon 39478)
Biosynthetic class: NRPS, Type I (thioesterases SLA_4174)
Locus: AP017424.1, positions 4333927-4359351. Evidence linking the locus to the compound: Heterologous expression [doi:10.1038/s41429-026-00906-2]
Annotation: completeness unknown, quality questionable.

References: doi:10.1038/s41429-026-00906-2, doi:10.1128/AEM.00297-12

This cluster makes Indigoidine, Indigomycin (MIBiG BGC0003286).

Compounds
- Indigoidine: C10H8N4O4, 248.0546 Da; SMILES C1=C(C(=O)NC(=O)C1=N)C2=C(NC(=O)C(=C2)N)O; bioactivity: Antibiotic (antibacterial); structure evidence: Mass spectrometry [doi:10.1038/s41429-026-00906-2]; Other (Heterologous expression) [doi:10.1038/s41429-026-00906-2]; database ids pubchem:193349, npatlas:NPA020291
- Indigomycin: C12H8N2O5, 260.0433 Da; SMILES O=C(C(NC1=C(C(O)=O)C=CC=C1)=CC2=O)NC2=O; bioactivity: Antibiotic (antibacterial) (tested, not observed); structure evidence: Mass spectrometry [doi:10.1038/s41429-026-00906-2]; NMR [doi:10.1038/s41429-026-00906-2]; Other (UV-Vis Spectroscopy) [doi:10.1038/s41429-026-00906-2]; X-ray crystallography [doi:10.1038/s41429-026-00906-2]; Other (heterologous expression) [doi:10.1038/s41429-026-00906-2]